Curated chemical-gene interactions, Comparative Toxicogenomics Database
Organism: Homo sapiens

The compound analog results in increased expression of protein:
- APOA1 (PMID 25278768)

The compound results in increased expression of protein:
- APOA1 (PMID 25278768)

Compound: 9-methyl-4-phenyl-6H-thieno(3,2-f)(1,2,4)triazolo(4,3-a)(1,4)diazepine (MeSH C570525)
